Organism: Mus musculus

Receptors in cell-cell communication lists:
- Ptpra (Receptor-type tyrosine-protein phosphatase alpha): listed by OmniPath ligrecextra; PMID 32196115

Ligand: A3KGU7